# WDR77 (WD repeat domain 77)

Organism: Homo sapiens
Source: CollecTRI2
Regulator class: transcription cofactor
Content: signed links from curated resources and from text mining of abstracts (ExTRI2); counts in brackets are statements of an increase or a decrease

Activated targets (8):
- AR (androgen receptor): ExTRI2 (4 up, 0 down); PMID 23755100, 23734213, 22022581, 32999000
- CCNB1 (cyclin B1): ExTRI2; PMID 25277535
- CCND2 (cyclin D2): ExTRI2; PMID 18356297
- CDK1 (cyclin dependent kinase 1): ExTRI2; PMID 25277535
- CDK6 (cyclin dependent kinase 6): ExTRI2; PMID 18356297
- E2F3 (E2F transcription factor 3): ExTRI2; PMID 29706654
- GLI1 (GLI family zinc finger 1): ExTRI2 (3 up, 0 down); PMID 30675521
- PRMT5 (protein arginine methyltransferase 5): ExTRI2 (2 up, 1 down); PMID 16712789, 25277535, 25485739

Repressed targets (5):
- CDKN1A (cyclin dependent kinase inhibitor 1A): ExTRI2 (1 up, 3 down); PMID 25851901, 18356297, 22751923
- TGFB1 (transforming growth factor beta 1): ExTRI2; PMID 24944016
- TGFB2 (transforming growth factor beta 2): ExTRI2; PMID 24944016
- TGFBR2 (transforming growth factor beta receptor 2): ExTRI2 (0 up, 2 down); PMID 24944016, 33995678
- TP53 (tumor protein p53): ExTRI2; PMID 25851901

Targets with no sign in the literature, given a positive sign by the database's default rules (2):
- GLIPR1 (GLI pathogenesis related 1): ExTRI2; PMID 26988096
- ZNF326 (zinc finger protein 326): ExTRI2; PMID 28977470
